RHEA:86071: (2R)-hydroxyhexanoate + NAD(+) = 2-oxohexanoate + NADH + H(+)

Participants:
- (2R)-hydroxyhexanoate: CHEBI:232386; formula C6H11O3, charge -1; SMILES CCCC[C@@H](O)C(=O)[O-]
- NAD(+) [NAD(1−)]: CHEBI:57540; formula C21H26N7O14P2, charge -1; SMILES NC(=O)c1ccc[n+]([C@@H]2O[C@H](COP(=O)([O-])OP(=O)([O-])OC[C@H]3O[C@@H](n4cnc5c(N)ncnc54)[C@H](O)[C@@H]3O)[C@@H](O)[C@H]2O)c1
- 2-oxohexanoate: CHEBI:35177; formula C6H9O3, charge -1; SMILES CCCCC(=O)C(=O)[O-]
- NADH [NADH(2−)]: CHEBI:57945; formula C21H27N7O14P2, charge -2; SMILES NC(=O)C1=CN([C@@H]2O[C@H](COP(=O)([O-])OP(=O)([O-])OC[C@H]3O[C@@H](n4cnc5c(N)ncnc54)[C@H](O)[C@@H]3O)[C@@H](O)[C@H]2O)C=CC1
- H(+) [hydron]: CHEBI:15378; formula H, charge 1; SMILES [H+]
Reaction SMILES (left to right): CCCC[C@@H](O)C(=O)[O-].NC(=O)C1=CC=C[N+]([C@@H]2O[C@H](COP(=O)([O-])OP(=O)([O-])OC[C@H]3O[C@@H](N4C=NC5=C4N=CN=C5N)[C@H](O)[C@@H]3O)[C@@H](O)[C@H]2O)=C1>>CCCCC(=O)C(=O)[O-].NC(=O)C1=CN([C@@H]2O[C@H](COP(=O)([O-])OP(=O)([O-])OC[C@H]3O[C@@H](N4C=NC5=C4N=CN=C5N)[C@H](O)[C@@H]3O)[C@@H](O)[C@H]2O)C=CC1.[H+]
Status: approved, chemically balanced.
Gene Ontology function: GO:0140175 (2R)-2-hydroxyacid dehydrogenase (NAD+) activity
Specific form of: a (2R)-2-hydroxycarboxylate + NAD(+) = a 2-oxocarboxylate + NADH + H(+) (RHEA:35643)

Enzymes curated in Swiss-Prot (1 proteins, 1 organisms):
- Enterococcus faecium (strain ATCC BAA-472 / TX0016 / DO): HMPREF0351_10295, D-mandelate dehydrogenase (Q3Y316; physiological direction right-to-left; experimental; PMID:28327357)

Literature: PMID:28327357
